Caption: Neural architecture of explicit, rule-based category learning. Solid lines indicate excitatory input; dashed lines indicate inhibitory input. Generation of rules depends upon dopamine (DA) activity within the ventral cortico-striatal circuit, including nucleus accumbens (NAc), orbitofrontal cortex (OFC), and anterior cingulate cortex (ACC). Active maintenance of the rule in use depends upon recurrent excitation of the fronto-thalamic loop that represents that rule. Positive feedback supports rule maintenance through a phasic DA bursts to caudate, which increases excitation of the “Go” pathway and inhibition of the “NoGo” pathway and enables disinhibition of the relevant fronto-thalamic loop. Negative feedback triggers a phasic dip in DA availability in caudate, resulting in enhanced inhibitory output from GPi. This destabilizes the relevant rule representation in WM and increases the likelihood of a shift. Release of norepinephrine from the locus ceruleus may also govern shifting activity. Selection of the new rule depends upon the relative pattern of activation within ACC, which biases the relative patterns of activation of rule representations in prefrontal cortex (PFC). Unexpected negative or positive feedback triggers a phasic dip or burst, respectively, in DA release from the ventral tegmental area. These phasic changes alter activation in NA and ACC and these error-driven changes in ACC activation regulate activation of relevant rule representations in PFC.
Paper: Rule Based Category Learning in Patients with Parkinson’s Disease. Amanda Price, et al. Neuropsychologia. ;47(5):1213-1226. PMC2681254, F2
Pathway figure: Neural architecture of explicit, rule-based category learning
